DIO1 (Homo sapiens): relations recorded in Comparative Toxicogenomics Database
Pathway Commons computed the links between genes from records about chemicals. Many just mean that two genes share a chemical or a treatment in the cited papers.

DIO1 catalyses a step that follows the step catalysed by GH1 [PMID 16131326, 16935842, 17105838, 17311540, 17324600, 21565810 and 1 more].
DIO1 catalyses a step that precedes the step catalysed by DIO2 [PMID 17105838, 23397585, 26004626]; DIO3 [PMID 7593630, 12586771, 12746313, 16131326, 16935842, 17105838 and 3 more]; SLC16A2 [PMID 16131326, 16935842, 17105838, 21565810, 23397585, 28119167]; SULT1A1 [PMID 1400883, 7593630, 8126143, 9463486, 10199779, 10512730 and 9 more]; SULT4A1 [PMID 1400883, 7593630, 8126143, 9463486, 10199779, 10512730 and 9 more]; TSHB [PMID 11288978, 16131326, 16935842, 17105838, 21565810, 23397585].
DIO1 changes the state of ALB [PMID 16131326, 16935842, 17105838, 20039755, 21517007, 21565810 and 1 more]; ANGPTL8 [PMID 16131326, 16935842, 17105838, 21565810, 23397585, 24262987]; APP [PMID 16131326, 16935842, 17105838, 21565810, 23397585]; AR [PMID 16131326, 16935842, 17105838, 21565810, 23397585, 33049310]; CASP3 [PMID 16131326, 16935842, 17105838, 21565810, 23397585, 32223187]; CDKN1A [PMID 16131326, 16935842, 17105838, 21565810, 22383522, 23397585]; ESR1 [PMID 16131326, 16935842, 17105838, 21565810, 23397585, 33049310]; ESR2 [PMID 16131326, 16935842, 17105838, 21565810, 23397585, 33049310]; IL1B [PMID 16131326, 16935842, 17105838, 21565810, 23397585, 32223187]; IL6 [PMID 16131326, 16935842, 17105838, 21565810, 23397585, 32223187]; NCOA2 [PMID 11007966, 16131326, 16935842, 17105838, 21565810, 23397585 and 2 more]; NCOR1 [PMID 16131326, 16935842, 17105838, 21565810, 22227104, 23397585]; NCOR2 [PMID 16131326, 16935842, 17105838, 21565810, 22227104, 23397585]; NR1I2 [PMID 16131326, 16935842, 17105838, 21565810, 23397585, 33049310]; PCNA [PMID 16131326, 16935842, 17105838, 21565810, 22383522, 23397585]; PLIN3 [PMID 16131326, 16935842, 17105838, 21565810, 23397585, 24262987]; POLD3 [PMID 16131326, 16935842, 17105838, 21565810, 22383522, 23397585]; PPARG [PMID 16131326, 16935842, 17105838, 21565810, 23397585, 33049310]; RXRA [PMID 17105838, 31566444]; SERPINA7 [PMID 16131326, 16478101, 16935842, 17105838, 20804816, 21517007 and 3 more]; THRA [PMID 7589780, 11806713, 16131326, 16935842, 17105838, 17532181 and 11 more]; THRB [PMID 8137729, 11007966, 11806713, 13129501, 15598685, 16131326 and 17 more]; TNF [PMID 16131326, 16935842, 17105838, 21565810, 23397585, 32223187]; TTR [PMID 10631123, 10869457, 12649043, 13129501, 16131326, 16478101 and 16 more].
DIO1 controls consumption of Thyroxine [PMID 16131326, 16874406, 16935842, 17105838, 21565810, 23397585]; Triiodothyronine, Reverse [PMID 21565810].
DIO1 controls production of 3,3',5-triiodo-L-thyronine [PMID 16131326, 16935842, 17105838, 21565810, 23397585]; 3,3'-diiodothyronine [PMID 21565810]; Thyroxine [PMID 17105838].
DIO1 has its expression controlled by IL1B; PPARA [PMID 19710929].
DIO1 is affected by 1,3-benzothiazole-2-thiol [PMID 29228274]; 17beta-estradiol [PMID 20106945]; 2,2',3,4,4',5',6-Heptabromodiphenyl ether [PMID 31454572]; 2,3,7,8-tetrachlorodibenzodioxine [PMID 16054898, 18172886, 19759094, 20106945, 21632981, 22298810 and 1 more]; 2-Ethylhexyl acrylate [PMID 30561685]; 2-benzyl-4-chlorophenol [PMID 29228274]; 3,3',5-triiodo-L-thyronine [PMID 16131326]; 4,5-dichloro-2-n-octyl-3(2H)-isothiazolone [PMID 30561685]; 6-propyl-2-thiouracil [PMID 16131326, 29228274, 30561685]; 9-cis-retinoic acid [PMID 36805303]; Aurothioglucose [PMID 34662569]; Bisphenol A diglycidyl ether [PMID 30561685]; CGP 52608 [PMID 28238834]; Diclosulam [PMID 29228274]; Didecyldimethylammonium [PMID 30561685]; Iopanoic acid [PMID 35179606]; Methylthiouracil [PMID 30561685]; N,N-diethyl-m-toluamide [PMID 27091632]; N-Nitrosopyrrolidine [PMID 32234424]; O-methyleugenol [PMID 32234424]; aflatoxin B1 [PMID 20106945, 21632981, 21641981, 27153756]; alpha-linolenic acid [PMID 30561685]; amiodarone [PMID 12538616, 16131326]; anthra[1,9-cd]pyrazol-6(2H)-one [PMID 16614379]; aristolochic acid A [PMID 33212167].
DIO1 is affected by auranofin [PMID 34662569]; azathioprine [PMID 22623647]; azinphos-methyl [PMID 29228274]; belinostat [PMID 27188386]; benzo[a]pyrene [PMID 20106945, 21632981, 21871943, 26238291, 32234424]; bisphenol A [PMID 30903817]; butachlor [PMID 29228274]; captafol [PMID 29228274, 30561685]; captan [PMID 29228274]; chlordecone [PMID 30561685]; chlorothalonil [PMID 29228274, 30561685]; copper(II) sulfate [PMID 19549813]; cyazofamid [PMID 29228274]; cyclosporin A [PMID 20106945, 21632981, 25562108, 27989131]; decabromodiphenyl ether [PMID 19270788, 23899252, 31161897]; dicofol [PMID 29228274]; dicrotophos [PMID 28302478]; dinocap [PMID 30561685]; emamectin benzoate [PMID 29228274]; entinostat [PMID 27188386]; fenthion [PMID 29228274]; fipronil [PMID 27091632, 29228274, 30561685]; flame retardant [PMID 31454572]; fluazinam [PMID 29228274, 30561685]; genistein [PMID 30561685].
DIO1 is affected by gold monochloride [PMID 34662569]; linoleic acid [PMID 30561685]; malathion [PMID 37047231]; maneb [PMID 29228274]; masoprocol [PMID 30561685]; methimazole [PMID 22342233]; methyltrioctylammonium chloride [PMID 30561685]; metolachlor [PMID 29228274]; morin [PMID 30561685]; octhilinone [PMID 30561685]; oryzalin [PMID 29228274]; oxytetracycline [PMID 29228274]; paracetamol [PMID 29067470, 29246445]; perfluorononanoic acid [PMID 32588087]; perfluorooctane-1-sulfonic acid [PMID 18692542, 19162173, 32588087]; perfluorooctanoic acid [PMID 32588087]; permethrin [PMID 37047231]; phthalaldehyde [PMID 30561685]; pirinixic acid [PMID 19710929]; quercetin [PMID 21632981]; rifampicin [PMID 24552687]; sodium arsenite [PMID 26057477, 29301061, 29361514]; sodium aurothiomalate [PMID 34662569]; sulfasalazine [PMID 16614379]; temephos [PMID 30561685].
DIO1 is affected by triclosan [PMID 29228274]; triflumizole [PMID 29228274, 30561685]; urethane [PMID 28818685]; valproic acid [PMID 25979313]; vorinostat [PMID 27188386]; xanthohumol; zoxamide [PMID 29228274, 30561685].
DIO1 is in a complex with RORA.